CellML model, repository Chaste/cellml: Model Status

Publication: PMID 19168720

This CellML model is a translation of the original MATLAB code of the original published model. The CellML model runs in both OpenCell and COR but does not yet recreate the published results - the action potential is close but the calcium dynamics still require some fixing. The units have been checked and they are consistent. We will continue to curate this model.
ABSTRACT: Computational models of cardiac myocytes are important tools for understanding ionic mechanisms of arrhythmia. This work presents a new model of the canine epicardial myocyte that reproduces a wide range of experimentally observed rate-dependent behaviors in cardiac cell and tissue, including action potential (AP) duration (APD) adaptation, restitution, and accommodation. Model behavior depends on updated formulations for the 4-aminopyridine-sensitive transient outward current (I(to1)), the slow component of the delayed rectifier K(+) current (I(Ks)), the L-type Ca(2+) channel current (I(Ca,L)), and the Na(+)-K(+) pump current (I(NaK)) fit to data from canine ventricular myocytes. We found that I(to1) plays a limited role in potentiating peak I(Ca,L) and sarcoplasmic reticulum Ca(2+) release for propagated APs but modulates the time course of APD restitution. I(Ks) plays an important role in APD shortening at short diastolic intervals, despite a limited role in AP repolarization at longer cycle lengths. In addition, we found that I(Ca,L) plays a critical role in APD accommodation and rate dependence of APD restitution. Ca(2+) entry via I(Ca,L) at fast rate drives increased Na(+)-Ca(2+) exchanger Ca(2+) extrusion and Na(+) entry, which in turn increases Na(+) extrusion via outward I(NaK). APD accommodation results from this increased outward I(NaK). Our simulation results provide valuable insight into the mechanistic basis of rate-dependent phenomena important for determining the heart's response to rapid and irregular pacing rates (e.g., arrhythmia). Accurate simulation of rate-dependent phenomena and increased understanding of their mechanistic basis will lead to more realistic multicellular simulations of arrhythmia and identification of molecular therapeutic targets.
The complete paper reference is cited below:
Properties and ionic mechanisms of action potential adaptation, restitution, and accommodation in canine epicardium, Keith F. Decker, Jordi Heijman, Jonathan R. Silva, Thomas J. Hund, and Yoram Rudy, 2009, American Journal of Physiology, 296, (4), H1017-H1026. PubMed ID: 19168720

Component model_parameters
  values: F = 96485 C per mole, T = 310 kelvin, R = 8314 J per kmole K, K_o = 5.4 mM, Ca_o = 1.8 mM, Na_o = 140 mM, Cl_o = 100 mM
Component cell_geometry
  values: l = 0.01 cm, a = 0.0011 cm
  vcell = 1000 * pi * a * a * l
  ageo = 2 * pi * a * a + 2 * pi * a * l
  Acap = ageo * 2
  AF = 1 * 1 * Acap / (F * 1)
  Vmyo = vcell * 0.678
  Vsr = vcell * 0.06
  Vnsr = vcell * 0.0552
  Vjsr = vcell * 0.0048
  Vss_sr = vcell * 0.02
  Vss_CaL = vcell * 0.002
Component membrane
  values: Vm = -87.4725 mV, stim_offset = 0 ms, stim_period = 1000 ms, stim_duration = 0.5 ms, stim_amplitude = -80 uA per uF
  past = floor(time / stim_period) * stim_period
  i_Stim = {stim_amplitude if time - past >= stim_offset and time - past <= stim_offset + stim_duration; otherwise 0}
  caiont = ICaL + ICab + IpCa - 2 * (INaCa + INaCa_ss_sr)
  naiont = INa + 3 * (INaCa + INaCa_ss_sr) + 3 * INaK + INaL + INab
  kiont = IKr + IKs + IK1 + IKp + (-2) * INaK + Ito1 + i_Stim
  clont = IClb + Ito2
  d(Vm)/dtime = -(naiont + kiont + caiont + clont)
Component IKs
  values: gKs_max = 0.0826 mS per uF, C1 = 0.476654, C2 = 0.255177, C3 = 0.0512285, C4 = 0.00457087, C5 = 0.000152939, C6 = 0.132828, C7 = 0.0533323, C8 = 0.00713787, C9 = 0.000318439, C10 = 0.0138806, C11 = 0.0037155, C12 = 0.000248637, C13 = 0.00064468, C14 = 8.62826e-05, C15 = 1.12282e-05, O1 = 1.05191e-05
  IKs = gKs * OKs * (Vm - EKs)
  gKs = gKs_max * (1 + 0.6 / (1 + (3.8e-05 / Ca_i)^1.4))
  O2 = 1 - (C1 + C2 + C3 + C4 + C5 + C6 + C7 + C8 + C9 + C10 + C11 + C12 + C13 + C14 + C15 + O1)
  OKs = O1 + O2
  d(C1)/dtime = (-4) * alpha * C1 + beta * C2
  d(C2)/dtime = (-(3 * alpha + beta + gamma)) * C2 + 4 * alpha * C1 + 2 * beta * C3 + delta * C6
  d(C3)/dtime = (-(2 * alpha + 2 * beta + 2 * gamma)) * C3 + 3 * alpha * C2 + 3 * beta * C4 + delta * C7
  d(C4)/dtime = (-(alpha + 3 * beta + 3 * gamma)) * C4 + 2 * alpha * C3 + 4 * beta * C5 + delta * C8
  d(C5)/dtime = (-(4 * beta + 4 * gamma)) * C5 + alpha * C4 + delta * C9
  d(C6)/dtime = (-(3 * alpha + delta)) * C6 + beta * C7 + gamma * C2
  d(C7)/dtime = (-(2 * alpha + beta + gamma + delta)) * C7 + 3 * alpha * C6 + 2 * beta * C8 + 2 * gamma * C3 + 2 * delta * C10
  d(C8)/dtime = (-(alpha + 2 * beta + 2 * gamma + delta)) * C8 + 2 * alpha * C7 + 3 * beta * C9 + 3 * gamma * C4 + 2 * delta * C11
  d(C9)/dtime = (-(3 * beta + 3 * gamma + delta)) * C9 + alpha * C8 + 4 * gamma * C5 + 2 * delta * C12
  d(C10)/dtime = (-(2 * alpha + 2 * delta)) * C10 + beta * C11 + gamma * C7
  d(C11)/dtime = (-(alpha + beta + gamma + 2 * delta)) * C11 + 2 * alpha * C10 + 2 * beta * C12 + 2 * gamma * C8 + 3 * delta * C13
  d(C12)/dtime = (-(2 * beta + 2 * gamma + 2 * delta)) * C12 + alpha * C11 + 3 * gamma * C9 + 3 * delta * C14
  d(C13)/dtime = (-(alpha + 3 * delta)) * C13 + beta * C14 + gamma * C11
  d(C14)/dtime = (-(beta + gamma + 3 * delta)) * C14 + alpha * C13 + 2 * gamma * C12 + 4 * delta * C15
  d(C15)/dtime = (-(4 * delta + theta)) * C15 + gamma * C14 + eta * O1
  d(O1)/dtime = (-(eta + psi)) * O1 + omega * O2 + theta * C15
  alpha = 0.0148646 * exp(0.0298773 * Vm * F / (R * T))
  beta = 0.0839863 * exp((-0.0554611) * Vm * F / (R * T))
  gamma = 0.0146007 * exp(0.24465 * Vm * F / (R * T))
  delta = 0.00311733 * exp((-0.426255) * Vm * F / (R * T))
  eta = 0.0773199 * exp((-0.0647261) * Vm * F / (R * T))
  theta = 0.0895383
  omega = 0.794055 * exp((-0.0801738) * Vm * F / (R * T))
  psi = 0.586382 * exp(0.282056 * Vm * F / (R * T))
Component ICaL
  values: PCa = 0.00015552 L per F ms, C = 0.999961, O = 2.27419e-05, C_star = 5.93648e-11, O_star = 1.35012e-15, CI = 1.58794e-05, OI = 3.61142e-10, CI_star = 0, theta = 1 per ms, theta_I = 1e-06 per ms, gamma_Cai = 1, gamma_Cao = 0.341
  OI_star = 1 - (C + O + C_star + O_star + CI + OI + CI_star)
  ICaL = ICaL_max * (O + O_star)
  ICaL_max = PCa * 4 * Vm * F^2 / (R * T) * (gamma_Cai * Ca_ss_CaL * exp(2 * Vm * F / (R * T)) - gamma_Cao * Ca_o) / (exp(2 * Vm * F / (R * T)) - 1)
  d(C)/dtime = (-(alpha + delta + y)) * C + beta * O + theta * C_star + x * CI
  d(O)/dtime = (-(beta + delta + y)) * O + alpha * C + theta * O_star + x * OI
  d(C_star)/dtime = (-(alpha + theta + y_star)) * C_star + delta * C + beta * O_star + x_star * CI_star
  d(O_star)/dtime = (-(beta + theta + y_star)) * O_star + delta * O + alpha * C_star + x_star * OI_star
  d(CI)/dtime = (-(alpha + delta_I + x)) * CI + y * C + theta_I * CI_star + beta * OI
  d(OI)/dtime = (-(beta + delta_I + x)) * OI + y * O + theta_I * OI_star + alpha * CI
  d(CI_star)/dtime = (-(alpha + theta_I + x_star)) * CI_star + delta_I * CI + y_star * C_star + beta * OI_star
  ACT_tau = 0.59 + 0.8 * exp(0.052 * (Vm + 13)) / (1 + exp(0.132 * (Vm + 13)))
  ACT_infinity = 1 / (1 + exp((-(Vm - 13.56)) / 9.45))
  alpha = ACT_infinity / ACT_tau
  beta = (1 - ACT_infinity) / ACT_tau
  IV_infinity = (1 / (1 + exp((Vm + 17.5) / 3)) + 0.25) / 1.25
  IV_tau = 1 / (1 / (24.828 * (1 + exp((Vm + 49.1) / 10.349))) + 1 / (30.553 * (1 + exp((-(Vm + 0.213)) / 10.807))))
  x = IV_infinity / IV_tau
  y = (1 - IV_infinity) / IV_tau
  IV_infinity_star = (1 / (1 + exp((Vm + 17.5) / 3)) + 0.0001) / 1.0001
  IV_tau_star = 1 / (1 / (24.828 * (1 + exp((Vm + 49.1) / 10.349))) + IV_beta_star)
  IV_beta_star = 1 / (IV_beta_infinity_star * (1 + exp((-(Vm + 0.213)) / 10.807)))
  IV_beta_infinity_star = 25 - 17.5 / (1 + (0.003 / Ca_ss_CaL)^4)
  x_star = IV_infinity_star / IV_tau_star
  y_star = (1 - IV_infinity_star) / IV_tau_star
  delta = 3 / (1 + (0.003 / Ca_ss_CaL)^4)
  delta_I = theta_I * x * y_star * delta / (y * x_star * theta)
Component INa
  values: g_Na = 9.075 mS per uF
  INa = g_Na * m^3 * h * j * (Vm - ENa)
Component INa_m_gate
  values: m = 0.00102225
  am = 0.32 * (Vm + 47.13) / (1 - exp((-0.1) * (Vm + 47.13)))
  bm = 0.08 * exp((-Vm) / 11)
  d(m)/dtime = am * (1 - m) - bm * m
Component INa_h_gate
  values: h = 0.991311
  ah = {0 if Vm >= -40; otherwise 0.135 * exp((80 + Vm) / (-6.8))}
  bh = {1 / (0.13 * (1 + exp((Vm + 10.66) / (-11.1)))) if Vm >= -40; otherwise 3.56 * exp(0.079 * Vm) + 310000 * exp(0.35 * Vm)}
  d(h)/dtime = ah * (1 - h) - bh * h
Component INa_j_gate
  values: j = 0.997077
  aj = {0 if Vm >= -40; otherwise ((-127140) * exp(0.2444 * Vm) - 6.948e-05 * exp((-0.04391) * Vm)) * (Vm + 37.78) / (1 + exp(0.311 * (Vm + 79.23)))}
  bj = {0.3 * exp((-2.535e-07) * Vm) / (1 + exp((-0.1) * (Vm + 32))) if Vm >= -40; otherwise 0.1212 * exp((-0.01052) * Vm) / (1 + exp((-0.1378) * (Vm + 40.14)))}
  d(j)/dtime = aj * (1 - j) - bj * j
Component INaK
  values: kmnai = 2.6 mM, kmko = 1.5 mM, ibarnak = 1.4 uA per uF, sigma = 1, V_half = -92 mV
  INaK = ibarnak * fv * PK * PNa
  phi = sigma * (Vm - V_half) * F / (R * T)
  fv = 1 / (1 + exp(-phi))
  PK = K_o / (K_o + kmko)
  PNa = (Na_i / (Na_i + kmnai))^3
Component INaCa
  values: KmCa_act = 0.000125 mM, Vmax = 4.5 uA per uF, ksat = 0.32, eta = 0.27, KmNai = 12.3 mM, KmNao = 87.5 mM, KmCai = 0.0036 mM, KmCao = 1.3 mM
  numerator = 0.8 * Vmax * (Na_i^3 * Ca_o * exp(eta * Vm * F / (R * T)) - Na_o^3 * Ca_i * exp((eta - 1) * Vm * F / (R * T)))
  denom_1 = 1 + (KmCa_act / Ca_i)^2
  denom_2 = 1 + ksat * exp((eta - 1) * Vm * F / (R * T))
  denom_3 = KmCao * Na_i^3 + KmNao^3 * Ca_i + KmNai^3 * Ca_o * (1 + Ca_i / KmCai)
  denom_4 = KmCai * Na_o^3 * (1 + (Na_i / KmNai)^3) + Na_i^3 * Ca_o + Na_o^3 * Ca_i
  num_ss = 0.2 * Vmax * (Na_ss_sr^3 * Ca_o * exp(eta * Vm * F / (R * T)) - Na_o^3 * Ca_ss_sr * exp((eta - 1) * Vm * F / (R * T)))
  denom_ss_1 = 1 + (KmCa_act / Ca_ss_sr)^2
  denom_ss_2 = 1 + ksat * exp((eta - 1) * Vm * F / (R * T))
  denom_ss_3 = KmCao * Na_ss_sr^3 + KmNao^3 * Ca_ss_sr + KmNai^3 * Ca_o * (1 + Ca_ss_sr / KmCai)
  denom_ss_4 = KmCai * Na_o^3 * (1 + (Na_ss_sr / KmNai)^3) + Na_ss_sr^3 * Ca_o + Na_o^3 * Ca_ss_sr
  INaCa_ss_sr = num_ss / (denom_ss_1 * denom_ss_2 * (denom_ss_3 + denom_ss_4))
  INaCa_cai = numerator / (denom_1 * denom_2 * (denom_3 + denom_4))
  INaCa = INaCa_cai + INaCa_ss_sr
Component IKp
  values: gKp = 0.00276 mS per uF
  IKp = gKp * Kp * (Vm - EK)
  Kp = 1 / (1 + exp((7.488 - Vm) / 5.98))
Component IpCa
  values: gpCa = 0.0575 uA per uF, KmpCa = 0.0005 mM
  IpCa = gpCa * Ca_i / (KmpCa + Ca_i)
Component ICab
  values: PCab = 1.99508e-07 L per F ms, gamma_Ca_i = 1, gamma_Ca_o = 0.341
  ICab = PCab * 4 * Vm * F^2 / (R * T) * (gamma_Ca_i * Ca_i * exp(2 * Vm * F / (R * T)) - gamma_Ca_o * Ca_o) / (exp(2 * Vm * F / (R * T)) - 1)
Component INab
  values: PNab = 3.2e-09 L per F ms
  phi = F * Vm / (R * T)
  INab = F * PNab * phi * (Na_i * exp(phi) - Na_o) / (exp(phi) - 1)
Component IClb
  values: gClb = 0.000225 mS per uF
  IClb = gClb * (Vm - ECl)
Component INaL
  values: gNaL = 0.0065 mS per uF
  INaL = gNaL * mL^3 * hL * (Vm - ENa)
Component INaL_mL_gate
  values: mL = 0.00102225
  amL = 0.32 * (Vm + 47.13) / (1 - exp((-0.1) * (Vm + 47.13)))
  bmL = 0.08 * exp((-Vm) / 11)
  d(mL)/dtime = amL * (1 - mL) - bmL * mL
Component INaL_hL_gate
  values: hL = 1, tau_hL = 600 ms
  hL_infinity = 1 / (1 + exp((Vm + 91) / 6.1))
  d(hL)/dtime = (hL_infinity - hL) / tau_hL
Component reversal_potentials
  values: prnak = 0.01833
  ENa = R * T / F * ln(Na_o / Na_i)
  EK = R * T / F * ln(K_o / K_i)
  EKs = R * T / F * ln((K_o + prnak * Na_o) / (K_i + prnak * Na_i))
  ECl = (-R) * T / F * ln(Cl_o / Cl_i)
Component IK1
  values: g_K1_max = 0.5 mS per uF
  IK1 = gK1 * K1 * (Vm - EK)
  gK1 = g_K1_max * sqrt(K_o / 5.4)
Component IK1_K1_gate
  alpha_k1 = 1.02 / (1 + exp(0.2385 * (Vm - EK - 59.215)))
  beta_k1 = (0.49124 * exp(0.08032 * (Vm - EK + 5.476)) + exp(0.06175 * (Vm - EK - 594.31))) / (1 + exp((-0.5143) * (Vm - EK + 4.753)))
  K1 = alpha_k1 / (alpha_k1 + beta_k1)
Component CT_Na_Cl
  values: CT_Na_Cl_max = 2.46108e-05 mM per ms
  CT_Na_Cl = CT_Na_Cl_max * (ENa - ECl)^4 / ((ENa - ECl)^4 + 87.8251^4)
Component CT_K_Cl
  values: CT_K_Cl_max = 1.77e-05 mM per ms
  CT_K_Cl = CT_K_Cl_max * (EK - ECl) / (EK + 87.8251 - ECl)
Component IKr
  values: gKr_max = 0.0138542 mS per uF
  gKr = gKr_max * sqrt(K_o / 5.4)
  IKr = gKr * xr * r * (Vm - EK)
Component IKr_xr_gate
  values: xr = 1.236e-08
  xr_infinity = 1 / (1 + exp((-(Vm + 10.085)) / 4.25))
  tau_xr = 1 / (0.0006 * (Vm - 1.7384) / (1 - exp((-0.136) * (Vm - 1.7384))) + 0.0003 * (Vm + 38.3608) / (exp(0.1522 * (Vm + 38.3608)) - 1))
  d(xr)/dtime = (xr_infinity - xr) / tau_xr
Component IKr_r_gate
  r = 1 / (1 + exp((Vm + 10) / 15.4))
Component Ito1
  values: gto1 = 0.497458 mS per uF
  Ito1 = gto1 * a^3 * i1f * i1s * rto1 * (Vm - EK)
  rto1 = exp(Vm / 550)
Component Ito1_a_gate
  values: a = 1.77332e-05
  alpha_a = 1 / (1.2089 * (1 + exp((Vm - 18.4099) / (-29.3814))))
  beta_a = 3.5 / (1 + exp((Vm + 100) / 29.3814))
  tau_a = 1 / (alpha_a + beta_a)
  a_infinity = 1 / (1 + exp((Vm + 9.437) / (-7.133)))
  d(a)/dtime = (a_infinity - a) / tau_a
Component Ito1_i1f_gate
  values: i1f = 0.997972
  beta_i1f = 1 / (9.7953 * (1 + exp((Vm + 19) / (-9))))
  alpha_i1f = 0.025 / (1 + exp((Vm + 58) / 5))
  d(i1f)/dtime = alpha_i1f * (1 - i1f) - beta_i1f * i1f
Component Ito1_i1s_gate
  values: i1s = 0.987444
  beta_i1s = 1 / (9.7953 * (1 + exp((Vm + 19) / (-9))))
  alpha_i1s = 1 / (250 * (1 + exp((Vm + 60) / 5)))
  d(i1s)/dtime = alpha_i1s * (1 - i1s) - beta_i1s * i1s
Component Ito2
  values: PCl = 9e-07 L per F ms, zCl = -1, Ito2_max_scaling_factor = 1, kCa_ito2 = 0.4 mM per ms
  Ito2 = Ito2_max * Ito2_max_scaling_factor * i2f * KCa_ito2
  Ito2_max = PCl * zCl^2 * Vm * F^2 / (R * T) * (Cl_i - Cl_o * exp(Vm * F / (R * T))) / (1 - exp(Vm * F / (R * T)))
  KCa_ito2 = 1 - 1 / (1 + (Irel / kCa_ito2)^2)
Component Ito2_i2f_gate
  values: i2f = 0.996035, tau_i2f = 8 ms
  d(i2f)/dtime = (i2f_infinity - i2f) / tau_i2f
  i2f_infinity = alpha_i2f / (alpha_i2f + beta_i2f)
  beta_i2f = 1 / (5 * (1 + exp((Vm + 19) / (-9))))
  alpha_i2f = 0.025 / (1 + exp((Vm + 58) / 5))
Component Irel
  values: Irel = 0.00107332 mM per ms, Krel_infinity = 1 mM, beta_0 = 4.75 ms, kappa = 0.1125 mM per uA per uF per ms per ms, h_rel = 8, h_beta = 10, delta_beta_0 = 1, K_beta = 0.28 mM, Krel_tau = 0.0123 mM
  alpha_rel = beta_tau * kappa
  beta_tau = beta_0 * (1 + delta_beta_CaMK)
  delta_beta_CaMK = delta_beta_0 / (1 + (K_beta / (1 * CaMK_active))^h_beta)
  tau_rel = beta_tau / (1 + Krel_tau / Ca_JSR)
  rel_infinity = ICaL * alpha_rel / (1 + (Krel_infinity / Ca_JSR)^h_rel)
  d(Irel)/dtime = (-(rel_infinity + Irel)) / tau_rel
Component Iup
  values: kmup = 0.00092 mM, delta_kmPLB_bar = 0.00017 mM, iupbar = 0.004375 mM per ms, delta_iupCaMK_bar = 0.75, kmCaMK = 0.15 mM
  Iup = (delta_iupCaMK + 1) * iupbar * Ca_i / (Ca_i + kmup - delta_kmPLB)
  delta_iupCaMK = delta_iupCaMK_bar * CaMK_active * 1 / (kmCaMK + CaMK_active * 1)
  delta_kmPLB = delta_kmPLB_bar * CaMK_active * 1 / (kmCaMK + CaMK_active * 1)
Component Ileak
  values: nsrbar = 15 mM
  Ileak = 0.004375 / nsrbar * Ca_NSR
Component Itr
  values: tautr = 25 ms
  Itr = (Ca_NSR - Ca_JSR) / tautr
Component Ca
  values: Ca_JSR = 1.13311 mM, Ca_NSR = 1.15994 mM, Ca_i = 9.68326e-05 mM, Ca_ss_sr = 0.000138151 mM, Ca_ss_CaL = 0.000143898 mM, tau_diff = 0.2 ms, tau_diff_ss = 2 ms, cmdn_bar = 0.05 mM, trpn_bar = 0.07 mM, km_cmdn = 0.00238 mM, km_trpn = 0.0005 mM, kmcsqn = 0.8 mM, csqnbar = 10 mM, BSRmax = 0.047 mM, KmBSR = 0.00087 mM, BSLmax = 1.124 mM, KmBSL = 0.0087 mM
  Idiff = (Ca_ss_sr - Ca_i) / tau_diff
  Idiff_ss = (Ca_ss_sr - Ca_ss_CaL) / tau_diff_ss
  bmyo = 1 / (1 + cmdn_bar * km_cmdn / (Ca_i + km_cmdn)^2 + km_trpn * trpn_bar / (Ca_i + km_trpn)^2)
  d(Ca_i)/dtime = bmyo * ((-(ICab + IpCa - 2 * INaCa)) * AF / (Vmyo * 2) + (Ileak - Iup) * Vnsr / Vmyo + Idiff * Vss_sr / Vmyo)
  d(Ca_ss_sr)/dtime = (-bss_sr) * (Idiff + Idiff_ss - (2 * INaCa_ss_sr * AF / (2 * Vss_sr) + Irel * Vjsr / Vss_sr))
  bss_sr = 1 / (1 + BSRmax * KmBSR / (KmBSR + Ca_ss_sr)^2 + BSLmax * KmBSL / (KmBSL + Ca_ss_sr)^2)
  d(Ca_ss_CaL)/dtime = (-bss_cal) * (ICaL * AF / (2 * Vss_CaL) - Idiff_ss * Vss_sr / Vss_CaL)
  bss_cal = 1 / (1 + BSRmax * KmBSR / (KmBSR + Ca_ss_CaL)^2 + BSLmax * KmBSL / (KmBSL + Ca_ss_CaL)^2)
  d(Ca_NSR)/dtime = Iup - (Ileak + Itr * Vjsr / Vnsr)
  bcsqn = 1 / (1 + kmcsqn * csqnbar / (Ca_JSR + kmcsqn)^2)
  d(Ca_JSR)/dtime = bcsqn * (Itr - Irel)
Component Na
  values: Na_i = 6.93557 mM, Na_ss_sr = 6.93561 mM
  Idiff_Na = (Na_ss_sr - Na_i) / tau_diff
  d(Na_i)/dtime = -((3 * INaCa + 3 * INaK + INa + INaL + INab) * AF / Vmyo - (CT_Na_Cl + Idiff_Na * Vss_sr / Vmyo))
  d(Na_ss_sr)/dtime = -(3 * INaCa_ss_sr * AF / Vss_sr + Idiff_Na)
Component Cl
  values: Cl_i = 20.2684 mM, Cl_ss = 20.2684 mM
  Idiff_Cl = (Cl_ss - Cl_i) / tau_diff
  d(Cl_i)/dtime = -(IClb * AF / ((-1) * Vmyo) - (CT_Na_Cl + CT_K_Cl + Idiff_Cl * Vss_sr / Vmyo))
  d(Cl_ss)/dtime = -(Ito2 * AF / ((-1) * Vss_sr) + Idiff_Cl)
Component K
  values: K_i = 145.568 mM
  d(K_i)/dtime = -((IKs + IKr + IK1 + Ito1 + IKp + I_stim - 2 * INaK) * AF / Vmyo - CT_K_Cl)
Component CaMK_active
  values: Km = 0.0015 mM, CaMK_trap = 0.00188613, alpha_CaMK = 0.05 per ms, beta_CaMK = 0.00068 per ms, CaMK_0 = 0.05
  d(CaMK_trap)/dtime = alpha_CaMK * CaMK_active * (CaMK_active - CaMK_trap) - beta_CaMK * CaMK_trap
  CaMK_active = CaMK_0 * (1 - CaMK_trap) / (1 + Km / Ca_ss_sr) + CaMK_trap